Decrease, Glucose uptake leads to Abnormal, Glucose homeostasis
Key event relationship 2530, AOP-Wiki
Upstream event: Decrease, Glucose uptake
Downstream event: Abnormal, Glucose homeostasis

Part of:
- Increased tumor necrosis factor (TNF) leading to increased risk of gestational diabetes mellitus (GDM) (AOP 431)